Glutathione γ-glutamyl hydrolase/transpeptidase 4

Organism: Arabidopsis thaliana

Subunits
Glutathione hydrolase 3 (GGT3, UniProt Q9M0G0), EC 3.4.19.13, 2.3.2.2. May play a role in protecting plants from some xenobiotic chemicals by degrading vacuolar glutathione conjugates into cysteine conjugates.
Gamma-glutamyl peptidase 1 (GGP1, UniProt Q9M0A7), EC 3.4.19.16. Involved in glucosinolate biosynthesis. Hydrolyzes the gamma-glutamyl peptide bond of several glutathione (GSH) conjugates to produce Cys-Gly conjugates related to glucosinolates. The gamma-Glu-Cys-Gly-GSH conjugates are the sulfur-donating molecule in glucosinolate biosynthesis (PubMed:19483696, PubMed:21712415). Converts phenylacetohydroximoyl-GSH to benzylglucosinolate (PubMed:19483696). Can use the GSH conjugate of the camalexin intermediate IAN (GS-IAN) as substrate. Required for the biosynthesis of camalexin, a pathogen-inducible phytoalexin with antibacterial and antifungal properties (PubMed:21712415).
Gamma-glutamyl peptidase 3 (GGP3, UniProt Q9M0A5), EC 3.4.19.16. Involved in glucosinolate biosynthesis. Hydrolyzes the gamma-glutamyl peptide bond of several glutathione (GSH) conjugates to produce Cys-Gly conjugates related to glucosinolates. The gamma-Glu-Cys-Gly-GSH conjugates are the sulfur-donating molecule in glucosinolate biosynthesis. Can use the GSH conjugate of the camalexin intermediate IAN (GS-IAN) as substrate. Required for the biosynthesis of camalexin, a pathogen-inducible phytoalexin with antibacterial and antifungal properties.

Reactions catalysed
(glutathion-S-yl)(1H-indol-3-yl)acetonitrile + Water => L-Glutamic acid + (L-cysteinylglycin-S-yl)(1H-indol-3-yl)acetonitrile